Pathway: pyridoxine 5'-phosphate biosynthesis
Organism: Nitratidesulfovibrio vulgaris (strain ATCC 29579 / DSM 644 / CCUG 34227 / NCIMB 8303 / VKM B-1760 / Hildenborough) (Desulfovibrio vulgaris)

Class: Cofactor biosynthesis

Sub-pathway: pyridoxine 5'-phosphate from D-erythrose 4-phosphate
Step 5 of 5: Pyridoxine 5'-phosphate synthase, gene pdxJ (DVU_1908), UniProt Q3V891, EC 2.6.99.2
  3-amino-2-oxopropyl phosphate + 1-deoxy-D-xylulose 5-phosphate = pyridoxine 5'-phosphate + phosphate + 2 H2O + H(+) [RHEA:15265]
  Location: Cytoplasm
  Function: Catalyzes the complicated ring closure reaction between the two acyclic compounds 1-deoxy-D-xylulose-5-phosphate (DXP) and 3-amino-2-oxopropyl phosphate (1-amino-acetone-3-phosphate or AAP) to form pyridoxine 5'-phosphate (PNP) and inorganic phosphate.
  Evidence for the pathway: by sequence model
